Sialic Acid Metabolism

A scenario is the conversion of a defined substrate into a defined product. Each reaction list is pooled over the scenarios named above it and their alternative paths, so a single conversion may use only some of its reactions.

Scenarios: Fructose6P to UDP N acetylglucosamine; N acetylneuraminate to CMP N acetylneuraminate; N acetylneuraminate to N acetylglucosamine6P (2 paths); UDP N acetylglucosamine to N acetylneuraminate (2 paths)
  L-Glutamine + D-fructose-6-phosphate <=> L-Glutamate + D-Glucosamine phosphate (EC 2.6.1.16)
  D-Glucosamine1-phosphate <=> D-Glucosamine phosphate (EC 5.4.2.10)
  NAD + D-Mannitol <=> NADH + H+ + D-Fructose (EC 1.1.1.11, 1.1.1.124, 1.1.1.138)
  N-Acetyl-D-glucosamine 6-phosphate <=> N-Acetylmannosamine 6-phosphate (EC 5.1.3.9)
  ATP + N-Acetyl-D-mannosamine <=> ADP + H+ + N-Acetylmannosamine 6-phosphate (EC 2.7.1.60)
  Acetyl-CoA + D-Glucosamine1-phosphate <=> CoA + H+ + N-Acetyl-D-glucosamine1-phosphate (EC 2.3.1.157)
  UTP + H+ + N-Acetyl-D-glucosamine1-phosphate <=> PPi + UDP-N-acetylglucosamine (EC 2.7.7.23)
  H2O + UDP-N-acetylglucosamine => UDP + H+ + N-Acetyl-D-mannosamine (EC 3.2.1.183, 5.1.3.14)
  H2O + Phosphoenolpyruvate + N-Acetyl-D-mannosamine => Phosphate + Neu5Ac (EC 2.5.1.56, 4.1.3.19)
  CTP + Neu5Ac => PPi + CMP-N-acetylneuraminate (EC 2.7.7.43)
  UDP-N-acetylglucosamine <=> UDP-N-acetyl-D-mannosamine (EC 5.1.3.14)